RHEA:36239: phosphatidate phosphatase

Enzyme classification: EC 3.1.3.4, phosphatidate phosphatase
Equation: 1-O-alkyl-2-acyl-sn-glycero-3-phosphate + H2O = 1-O-alkyl-2-acyl-sn-glycerol + phosphate
Left side:
- 1-O-alkyl-2-acyl-sn-glycero-3-phosphate [1-alkyl-2-acyl-sn-glycero-3-phosphate(2−)]: CHEBI:73332; formula C4H5O7PR2, charge -2; SMILES [1*]OC[C@H](COP(=O)([O-])[O-])OC([2*])=O
- H2O [water]: CHEBI:15377; formula H2O, charge 0; SMILES O
Right side:
- 1-O-alkyl-2-acyl-sn-glycerol [1-alkyl-2-acyl-sn-glycerol]: CHEBI:52595; formula C4H6O4R2, charge 0; SMILES *C(=O)O[C@@H](CO)CO[1*]
- phosphate [hydrogenphosphate]: CHEBI:43474; formula HO4P, charge -2; SMILES O=P([O-])([O-])O
Reaction SMILES (left to right): [1*]OC[C@H](COP(=O)([O-])[O-])OC([2*])=O.[H]O[H]>>*C(=O)O[C@@H](CO)CO[1*].O=P([O-])([O-])O
Status: approved, chemically balanced.
Cross-references: KEGG R04162
